Curated chemical-gene interactions, Comparative Toxicogenomics Database
Organism: Mus musculus

Interactions in context:
- the compound inhibits the reaction [Dextran Sulfate results in increased expression of ICAM1 mRNA] (PMID 25448682)
- the compound inhibits the reaction [Dextran Sulfate results in increased expression of IL18 protein] (PMID 25448682)
- the compound inhibits the reaction [Lipopolysaccharides results in increased expression of IL18 protein] (PMID 25448682)
- the compound inhibits the reaction [Dextran Sulfate results in increased expression of IL1B protein] (PMID 25448682)
- the compound inhibits the reaction [Lipopolysaccharides results in increased expression of IL1B protein] (PMID 25448682)
- the compound inhibits the reaction [Dextran Sulfate results in increased expression of IL6 protein] (PMID 25448682)
- the compound inhibits the reaction [Dextran Sulfate results in increased activity of MPO protein] (PMID 25448682)
- the compound inhibits the reaction [Dextran Sulfate results in increased expression of NOS2 mRNA] (PMID 25448682)
- the compound inhibits the reaction [Lipopolysaccharides results in increased activity of NOS2 protein] (PMID 25448682)
- the compound inhibits the reaction [Dextran Sulfate results in increased expression of PTGS2 mRNA] (PMID 25448682)
- the compound inhibits the reaction [Dextran Sulfate results in increased expression of TNF protein] (PMID 25448682)
- the compound inhibits the reaction [Dextran Sulfate results in increased expression of VCAM1 mRNA] (PMID 25448682)

Effects on cell and tissue processes:
- the compound inhibits the reaction [Dextran Sulfate results in increased alkaline phosphatase activity], in Colon (PMID 25448682)
- the compound inhibits the reaction [Dextran Sulfate results in decreased glutathione biosynthetic process], in Colon (PMID 25448682)
- [Ketoconazole results in decreased glutathione derivative biosynthetic process] which results in decreased glutathionylation of and results in decreased susceptibility to the compound, in Liver (PMID 32484342)
- [Ketoconazole results in decreased glutathione derivative biosynthetic process] which results in decreased glutathionylation of the compound, in Microsomes, Liver (PMID 32484342)
- the compound inhibits the reaction [Lipopolysaccharides results in increased nitric oxide biosynthetic process], in Peritoneum, Macrophages (PMID 25448682)

Compound: fraxinellone (MeSH C075391)
